Ly6g: innate immunity interactions
Curated in InnateDB. Organism: Mus musculus.

Ly6g interacts with Itgb2 (physical association). anti bait coimmunoprecipitation, mature neutrophil, bone marrow, PMID 22661700